# programmed cell death 1 ligand 1
KEGG ortholog K06745
Symbol: PDL1, CD274

[Pathways]
  Cell adhesion molecules (map04514)
  PD-L1 expression and PD-1 checkpoint pathway in cancer (map05235)

[Diseases]
  Infantile-onset multisystem autoimmune disease (H02540)

[Functional classification]
  KEGG Orthology (KO) > Brite Hierarchies > Protein families: signaling and cellular processes > CD molecules
  CD molecules > Proteins

[Genes in model organisms]
  Homo sapiens (human): CD274
  Mus musculus (house mouse): Cd274
  Rattus norvegicus (rat): Cd274

[References]
  Dong H et al. B7-H1, a third member of the B7 family, co-stimulates T-cell proliferation and interleukin-10 secretion. Nat Med 5:1365-9 (1999) doi:10.1038/70932
  Freeman GJ et al. Engagement of the PD-1 immunoinhibitory receptor by a novel B7 family member leads to negative regulation of lymphocyte activation. J Exp Med 192:1027-34 (2000) doi:10.1084/jem.192.7.1027
  Keir ME et al. PD-1 and its ligands in tolerance and immunity. Annu Rev Immunol 26:677-704 (2008) doi:10.1146/annurev.immunol.26.021607.090331
